Tex12 (MGI:MGI:1913904)
GO-CAM causal activity model. Organism: Mus musculus.

Annotated activities:
- Tex12 acts causally upstream of or within meiotic DNA repair synthesis (occurs in oocyte) [genetic interaction: PMID 22164254]
- Tex12 acts causally upstream of or within synaptonemal complex assembly (occurs in oocyte) [genetic interaction: PMID 22164254]
- Tex12 has protein binding; input Syce2; occurs in testis [physical interaction: PMID 16968740]
Other statements:
- Tex12 (located in central element (part of spermatocyte)) [direct assay: PMID 22164254]
- Tex12 (located in central element) [direct assay: PMID 22854038]
- Tex12 (located in synaptonemal complex (part of spermatocyte)) [direct assay: PMID 16968740]
- Tex12 (located in synaptonemal complex) [sequence similarity: PMID 16968740]